Curated chemical-gene interactions, Comparative Toxicogenomics Database
Organism: Drosophila melanogaster

Interactions in context:
- the compound promotes the reaction [muristerone A results in increased activity of ECR protein] (PMID 10502506)

Compound: benzo(b)fluoranthene (MeSH C006703)
